fluoride(in) = fluoride(out)
Rhea reaction RHEA:76159 (part 2 of 3)

Left side:
- fluoride (inside): CHEBI:17051; formula F, charge -1; SMILES [F-]
Right side:
- fluoride (outside): CHEBI:17051; formula F, charge -1; SMILES [F-]
Reaction SMILES (left to right): [F-]>>[F-]
Status: approved, transport across a membrane, chemically balanced.
Cross-references: Reactome R-HSA-432034.4; Reactome R-HSA-432036.5; EcoCyc TRANS-RXN0-498; MetaCyc TRANS-RXN0-498

- Escherichia coli O6:K15:H31 (strain 536 / UPEC): fluC, Fluoride-specific ion channel FluC (Q0TK48; physiological direction left-to-right; by sequence model)
- Escherichia coli O7:K1 (strain IAI39 / ExPEC): fluC, Fluoride-specific ion channel FluC (B7NLY4; physiological direction left-to-right; by sequence model)
- Escherichia coli O8 (strain IAI1): fluC, Fluoride-specific ion channel FluC (B7M5F2; physiological direction left-to-right; by sequence model)
- Escherichia coli O81 (strain ED1a): fluC, Fluoride-specific ion channel FluC (B7MRR2; physiological direction left-to-right; by sequence model)
- Escherichia coli O9:H4 (strain HS): fluC, Fluoride-specific ion channel FluC (A7ZXQ1; physiological direction left-to-right; by sequence model)
- Escherichia fergusonii (strain ATCC 35469 / DSM 13698 / CCUG 18766 / IAM 14443 / JCM 21226 / LMG 7866 / NBRC 102419 / NCTC 12128 / CDC 0568-73): fluC, Fluoride-specific ion channel FluC (B7LLI6; physiological direction left-to-right; by sequence model)
- Flavobacterium psychrophilum (strain ATCC 49511 / DSM 21280 / CIP 103535 / JIP02/86): fluC, Fluoride-specific ion channel FluC (A6H0J1; physiological direction left-to-right; by sequence model)
- Francisella philomiragia subsp. philomiragia (strain ATCC 25017 / CCUG 19701 / FSC 153 / O#319-036): fluC, Fluoride-specific ion channel FluC (B0TW03; physiological direction left-to-right; by sequence model)
- Francisella tularensis subsp. holarctica (strain FTNF002-00 / FTA): fluC, Fluoride-specific ion channel FluC (A7N9H7; physiological direction left-to-right; by sequence model)
- Francisella tularensis subsp. holarctica (strain LVS): fluC, Fluoride-specific ion channel FluC (Q2A5R2; physiological direction left-to-right; by sequence model)
- Francisella tularensis subsp. holarctica (strain OSU18): fluC, Fluoride-specific ion channel FluC (Q0BP14; physiological direction left-to-right; by sequence model)
- Francisella tularensis subsp. mediasiatica (strain FSC147): fluC, Fluoride-specific ion channel FluC (B2SE35; physiological direction left-to-right; by sequence model)
- Francisella tularensis subsp. tularensis (strain FSC 198): fluC, Fluoride-specific ion channel FluC (Q14JI2; physiological direction left-to-right; by sequence model)
- Francisella tularensis subsp. tularensis (strain SCHU S4 / Schu 4): fluC, Fluoride-specific ion channel FluC (Q5NI30; physiological direction left-to-right; by sequence model)
- Frankia casuarinae (strain DSM 45818 / CECT 9043 / HFP020203 / CcI3): fluC2, Fluoride-specific ion channel FluC 2 (Q2JAK0; physiological direction left-to-right; by sequence model); fluC1, Fluoride-specific ion channel FluC 1 (Q2JAK2; physiological direction left-to-right; by sequence model)
- Gallus gallus (Chicken): GPR89, Golgi pH regulator (Q5F448; by similarity)
- Geobacillus kaustophilus (strain HTA426): fluC2, Fluoride-specific ion channel FluC 2 (Q5KWE8; physiological direction left-to-right; by sequence model); fluC1, Fluoride-specific ion channel FluC 1 (Q5KWE9; physiological direction left-to-right; by sequence model)
- Geobacter metallireducens (strain ATCC 53774 / DSM 7210 / GS-15): fluC, Fluoride-specific ion channel FluC (Q39R93; physiological direction left-to-right; by sequence model)
- Geobacter sp. (strain M21): fluC, Fluoride-specific ion channel FluC (C6E0U8; physiological direction left-to-right; by sequence model)
- Geobacter sulfurreducens (strain ATCC 51573 / DSM 12127 / PCA): fluC, Fluoride-specific ion channel FluC (P61389; physiological direction left-to-right; by sequence model)
- Geotalea daltonii (strain DSM 22248 / JCM 15807 / FRC-32) (Geobacter daltonii): fluC, Fluoride-specific ion channel FluC (B9M837; physiological direction left-to-right; by sequence model)
- Geotalea uraniireducens (strain Rf4) (Geobacter uraniireducens): fluC, Fluoride-specific ion channel FluC (A5GAD3; physiological direction left-to-right; by sequence model)
- Gillisella ampelina (strain ATCC BAA-846 / DSM 112012 / S4) (Agrobacterium vitis): fluC, Fluoride-specific ion channel FluC (B9JWI7; physiological direction left-to-right; by sequence model)
- Gloeobacter violaceus (strain ATCC 29082 / PCC 7421): fluC, Fluoride-specific ion channel FluC (Q7NIH2; physiological direction left-to-right; by sequence model)
- Gloeothece citriformis (strain PCC 7424) (Cyanothece sp. (strain PCC 7424)): fluC, Fluoride-specific ion channel FluC (B7KIT4; physiological direction left-to-right; by sequence model)
- Gluconobacter oxydans (strain 621H) (Gluconobacter suboxydans): fluC, Fluoride-specific ion channel FluC (Q5HXN6; physiological direction left-to-right; by sequence model)
- Granulibacter bethesdensis (strain ATCC BAA-1260 / CGDNIH1): fluC, Fluoride-specific ion channel FluC (Q0BRW3; physiological direction left-to-right; by sequence model)
- Haemophilus ducreyi (strain 35000HP / ATCC 700724): fluC, Fluoride-specific ion channel FluC (Q7VPN2; physiological direction left-to-right; by sequence model)
- Haemophilus influenzae (strain 86-028NP): fluC, Fluoride-specific ion channel FluC (Q4QMV0; physiological direction left-to-right; by sequence model)
- Haemophilus influenzae (strain ATCC 51907 / DSM 11121 / KW20 / Rd): fluC, Fluoride-specific ion channel FluC (P46491; physiological direction left-to-right; by sequence model)
- Haemophilus influenzae (strain PittEE): fluC, Fluoride-specific ion channel FluC (A5UEC3; physiological direction left-to-right; by sequence model)
- Haemophilus influenzae (strain PittGG): fluC, Fluoride-specific ion channel FluC (A5UHA1; physiological direction left-to-right; by sequence model)
- Hahella chejuensis (strain KCTC 2396): fluC, Fluoride-specific ion channel FluC (Q2SJB9; physiological direction left-to-right; by sequence model)
- Halalkalibacterium halodurans (strain ATCC BAA-125 / DSM 18197 / FERM 7344 / JCM 9153 / C-125) (Bacillus halodurans): fluC2, Fluoride-specific ion channel FluC 2 (Q9K8L9; physiological direction left-to-right; by sequence model); fluC1, Fluoride-specific ion channel FluC 1 (Q9K8M0; physiological direction left-to-right; by sequence model)
- Haloarcula marismortui (strain ATCC 43049 / DSM 3752 / JCM 8966 / VKM B-1809) (Halobacterium marismortui): fluC2, Fluoride-specific ion channel FluC 2 (Q5V069; physiological direction left-to-right; by sequence model); fluC1, Fluoride-specific ion channel FluC 1 (Q5V070; physiological direction left-to-right; by sequence model)
- Halobacterium salinarum (strain ATCC 700922 / JCM 11081 / NRC-1) (Halobacterium halobium): fluC2, Fluoride-specific ion channel FluC 2 (Q9HNW1; physiological direction left-to-right; by sequence model); fluC1, Fluoride-specific ion channel FluC 1 (Q9HNW2; physiological direction left-to-right; by sequence model)
- Helicobacter acinonychis (strain Sheeba): fluC, Fluoride-specific ion channel FluC (Q17VL4; physiological direction left-to-right; by sequence model)
- Helicobacter pylori (strain ATCC 700392 / 26695) (Campylobacter pylori): fluC, Fluoride-specific ion channel FluC (O25823; physiological direction left-to-right; by sequence model)
- Helicobacter pylori (strain DSM 105292 / G27): fluC, Fluoride-specific ion channel FluC (B5Z8M0; physiological direction left-to-right; by sequence model)
- Helicobacter pylori (strain HPAG1): fluC, Fluoride-specific ion channel FluC (Q1CS38; physiological direction left-to-right; by sequence model)
- Helicobacter pylori (strain J99 / ATCC 700824) (Campylobacter pylori J99): fluC, Fluoride-specific ion channel FluC (Q9ZK01; physiological direction left-to-right; by sequence model)
- Helicobacter pylori (strain P12): fluC, Fluoride-specific ion channel FluC (B6JN65; physiological direction left-to-right; by sequence model)
- Helicobacter pylori (strain Shi470): fluC, Fluoride-specific ion channel FluC (B2UUY7; physiological direction left-to-right; by sequence model)
- Histophilus somni (strain 129Pt) (Haemophilus somnus): fluC, Fluoride-specific ion channel FluC (Q0I2K9; physiological direction left-to-right; by sequence model)
- Histophilus somni (strain 2336) (Haemophilus somnus): fluC, Fluoride-specific ion channel FluC (B0UTW8; physiological direction left-to-right; by sequence model)
- Hydrogenobaculum sp. (strain Y04AAS1): fluC, Fluoride-specific ion channel FluC (B4U812; physiological direction left-to-right; by sequence model)
- Hydrogenovibrio crunogenus (strain DSM 25203 / XCL-2) (Thiomicrospira crunogena): fluC, Fluoride-specific ion channel FluC (Q31HL0; physiological direction left-to-right; by sequence model)
- Hyphomonas neptunium (strain ATCC 15444): fluC, Fluoride-specific ion channel FluC (Q0C3G9; physiological direction left-to-right; by sequence model)
- Idiomarina loihiensis (strain ATCC BAA-735 / DSM 15497 / L2-TR): fluC, Fluoride-specific ion channel FluC (Q5R0A9; physiological direction left-to-right; by sequence model)
- Ignicoccus hospitalis (strain KIN4/I / DSM 18386 / JCM 14125): fluC, Fluoride-specific ion channel FluC (A8AAZ9; physiological direction left-to-right; by sequence model)
- Jannaschia sp. (strain CCS1): fluC, Fluoride-specific ion channel FluC (Q28US2; physiological direction left-to-right; by sequence model)
- Klebsiella variicola (strain 342) (Klebsiella pneumoniae): fluC, Fluoride-specific ion channel FluC (B5XZS9; physiological direction left-to-right; by sequence model)
- Koribacter versatilis (strain Ellin345): fluC, Fluoride-specific ion channel FluC (Q1INF0; physiological direction left-to-right; by sequence model)
- Lactiplantibacillus plantarum (strain ATCC BAA-793 / NCIMB 8826 / WCFS1) (Lactobacillus plantarum): fluC2, Fluoride-specific ion channel FluC 2 (Q88ZT7; physiological direction left-to-right; by sequence model); fluC1, Fluoride-specific ion channel FluC 1 (Q88ZT8; physiological direction left-to-right; by sequence model)
- Lactobacillus delbrueckii subsp. bulgaricus (strain ATCC 11842 / DSM 20081 / BCRC 10696 / JCM 1002 / NBRC 13953 / NCIMB 11778 / NCTC 12712 / WDCM 00102 / Lb 14): fluC2, Fluoride-specific ion channel FluC 2 (Q1GB06; physiological direction left-to-right; by sequence model); fluC1, Fluoride-specific ion channel FluC 1 (Q1GB07; physiological direction left-to-right; by sequence model)
- Lactobacillus johnsonii (strain CNCM I-12250 / La1 / NCC 533): fluC1, Fluoride-specific ion channel FluC 1 (P61390; physiological direction left-to-right; by sequence model); fluC2, Fluoride-specific ion channel FluC 2 (P61391; physiological direction left-to-right; by sequence model)
- Latilactobacillus sakei subsp. sakei (strain 23K) (Lactobacillus sakei subsp. sakei): fluC2, Fluoride-specific ion channel FluC 2 (Q38ZE4; physiological direction left-to-right; by sequence model); fluC1, Fluoride-specific ion channel FluC 1 (Q38ZE5; physiological direction left-to-right; by sequence model)
- Legionella pneumophila (strain Corby): fluC, Fluoride-specific ion channel FluC (A5IH85; physiological direction left-to-right; by sequence model)
- Legionella pneumophila (strain Lens): fluC, Fluoride-specific ion channel FluC (Q5WZ32; physiological direction left-to-right; by sequence model)
- Legionella pneumophila (strain Paris): fluC, Fluoride-specific ion channel FluC (Q5X7N1; physiological direction left-to-right; by sequence model)
- Legionella pneumophila subsp. pneumophila (strain Philadelphia 1 / ATCC 33152 / DSM 7513): fluC, Fluoride-specific ion channel FluC (Q5ZY60; physiological direction left-to-right; by sequence model)
- Leifsonia xyli subsp. xyli (strain CTCB07): fluC2, Fluoride-specific ion channel FluC 2 (Q6AHI4; physiological direction left-to-right; by sequence model); fluC1, Fluoride-specific ion channel FluC 1 (Q6AHI5; physiological direction left-to-right; by sequence model)
- Leptospira interrogans serogroup Icterohaemorrhagiae serovar Lai (strain 56601): fluC, Fluoride-specific ion channel FluC (Q8EZS4; physiological direction left-to-right; by sequence model)
- Leptospira interrogans serogroup Icterohaemorrhagiae serovar copenhageni (strain Fiocruz L1-130): fluC, Fluoride-specific ion channel FluC (Q72V37; physiological direction left-to-right; by sequence model)
- Ligilactobacillus salivarius (strain UCC118) (Lactobacillus salivarius): fluC2, Fluoride-specific ion channel FluC 2 (Q1WS51; physiological direction left-to-right; by sequence model); fluC1, Fluoride-specific ion channel FluC 1 (Q1WS52; physiological direction left-to-right; by sequence model)
- Listeria innocua serovar 6a (strain ATCC BAA-680 / CLIP 11262): fluC2, Fluoride-specific ion channel FluC 2 (Q929T6; physiological direction left-to-right; by sequence model); fluC1, Fluoride-specific ion channel FluC 1 (Q929T7; physiological direction left-to-right; by sequence model)
- Listeria monocytogenes serotype 4b (strain F2365): fluC2, Fluoride-specific ion channel FluC 2 (Q71XT1; physiological direction left-to-right; by sequence model); fluC1, Fluoride-specific ion channel FluC 1 (Q71XT2; physiological direction left-to-right; by sequence model)
- Listeria monocytogenes serovar 1/2a (strain ATCC BAA-679 / EGD-e): fluC2, Fluoride-specific ion channel FluC 2 (Q8Y5I0; physiological direction left-to-right; by sequence model); fluC1, Fluoride-specific ion channel FluC 1 (Q8Y5I1; physiological direction left-to-right; by sequence model)
- Magnetococcus marinus (strain ATCC BAA-1437 / JCM 17883 / MC-1): fluC, Fluoride-specific ion channel FluC (A0L889; physiological direction left-to-right; by sequence model)
- Mannheimia succiniciproducens (strain KCTC 0769BP / MBEL55E): fluC, Fluoride-specific ion channel FluC (Q65QC7; physiological direction left-to-right; by sequence model)
- Maridesulfovibrio salexigens (strain ATCC 14822 / DSM 2638 / NCIMB 8403 / VKM B-1763) (Desulfovibrio salexigens): fluC, Fluoride-specific ion channel FluC (C6BTV9; physiological direction left-to-right; by sequence model)
- Marinobacter nauticus (strain ATCC 700491 / DSM 11845 / VT8) (Marinobacter aquaeolei): fluC, Fluoride-specific ion channel FluC (A1U6R3; physiological direction left-to-right; by sequence model)
- Mesorhizobium japonicum (strain LMG 29417 / CECT 9101 / MAFF 303099) (Mesorhizobium loti (strain MAFF 303099)): fluC, Fluoride-specific ion channel FluC (Q98N26; physiological direction left-to-right; by sequence model)
- Methanocaldococcus jannaschii (strain ATCC 43067 / DSM 2661 / JAL-1 / JCM 10045 / NBRC 100440) (Methanococcus jannaschii): fluC, Fluoride-specific ion channel FluC (Q58918; physiological direction left-to-right; by sequence model)
- Methanococcus aeolicus (strain ATCC BAA-1280 / DSM 17508 / OCM 812 / Nankai-3): fluC, Fluoride-specific ion channel FluC (A6UV73; physiological direction left-to-right; by sequence model)
- Methanococcus maripaludis (strain DSM 14266 / JCM 13030 / NBRC 101832 / S2 / LL): fluC, Fluoride-specific ion channel FluC (P61395; physiological direction left-to-right; by sequence model)
- Methanococcus vannielii (strain ATCC 35089 / DSM 1224 / JCM 13029 / OCM 148 / SB): fluC, Fluoride-specific ion channel FluC (A6UPS4; physiological direction left-to-right; by sequence model)
- Methanopyrus kandleri (strain AV19 / DSM 6324 / JCM 9639 / NBRC 100938): fluC, Fluoride-specific ion channel FluC (Q8TW26; physiological direction left-to-right; by sequence model)
- Methanosarcina acetivorans (strain ATCC 35395 / DSM 2834 / JCM 12185 / C2A): fluC3, Fluoride-specific ion channel FluC 3 (Q8TIQ3; physiological direction left-to-right; by sequence model); fluC2, Fluoride-specific ion channel FluC 2 (Q8TIQ4; physiological direction left-to-right; by sequence model); fluC1, Fluoride-specific ion channel FluC 1 (Q8TJ54; physiological direction left-to-right; by sequence model)
- Methanosarcina barkeri (strain Fusaro / DSM 804): fluC3, Fluoride-specific ion channel FluC 3 (Q464W5; physiological direction left-to-right; by sequence model); fluC2, Fluoride-specific ion channel FluC 2 (Q46F66; physiological direction left-to-right; by sequence model); fluC1, Fluoride-specific ion channel FluC 1 (Q46F67; physiological direction left-to-right; by sequence model)
- Methanosarcina mazei (strain ATCC BAA-159 / DSM 3647 / Goe1 / Go1 / JCM 11833 / OCM 88) (Methanosarcina frisia): fluC2, Fluoride-specific ion channel FluC 2 (Q8PYN2; physiological direction left-to-right; by sequence model); fluC1, Fluoride-specific ion channel FluC 1 (Q8PYN3; physiological direction left-to-right; by sequence model)
- Methanospirillum hungatei JF-1 (strain ATCC 27890 / DSM 864 / NBRC 100397 / JF-1): fluC2, Fluoride-specific ion channel FluC 2 (Q2FLB7; physiological direction left-to-right; by sequence model); fluC1, Fluoride-specific ion channel FluC 1 (Q2FLB8; physiological direction left-to-right; by sequence model)
- Methylobacillus flagellatus (strain ATCC 51484 / DSM 6875 / VKM B-1610 / KT): fluC, Fluoride-specific ion channel FluC (Q1H1Z8; physiological direction left-to-right; by sequence model)
- Methylobacterium nodulans (strain LMG 21967 / CNCM I-2342 / ORS 2060): fluC, Fluoride-specific ion channel FluC (B8IHT8; physiological direction left-to-right; by sequence model)
- Methylobacterium radiotolerans (strain ATCC 27329 / DSM 1819 / JCM 2831 / NBRC 15690 / NCIMB 10815 / 0-1): fluC, Fluoride-specific ion channel FluC (B1M4Y4; physiological direction left-to-right; by sequence model)
- Methylobacterium sp. (strain 4-46): fluC, Fluoride-specific ion channel FluC (B0UQ37; physiological direction left-to-right; by sequence model)
- Methylocella silvestris (strain DSM 15510 / CIP 108128 / LMG 27833 / NCIMB 13906 / BL2): fluC, Fluoride-specific ion channel FluC (B8EJZ7; physiological direction left-to-right; by sequence model)
- Methylococcus capsulatus (strain ATCC 33009 / NCIMB 11132 / Bath): fluC, Fluoride-specific ion channel FluC (Q606P3; physiological direction left-to-right; by sequence model)
- Moorella thermoacetica (strain ATCC 39073 / JCM 9320): fluC2, Fluoride-specific ion channel FluC 2 (Q2RL34; physiological direction left-to-right; by sequence model); fluC1, Fluoride-specific ion channel FluC 1 (Q2RL35; physiological direction left-to-right; by sequence model)
- Mycobacterium bovis (strain ATCC BAA-935 / AF2122/97): fluC1, Fluoride-specific ion channel FluC 1 (P63863; physiological direction left-to-right; by sequence model); fluC2, Fluoride-specific ion channel FluC 2 (P63865; physiological direction left-to-right; by sequence model)
- Mycobacterium tuberculosis (strain ATCC 25618 / H37Rv): fluC2, Fluoride-specific ion channel FluC 2 (P9WP61; physiological direction left-to-right; by sequence model); fluC1, Fluoride-specific ion channel FluC 1 (P9WP63; physiological direction left-to-right; by sequence model)
- Mycobacterium tuberculosis (strain CDC 1551 / Oshkosh): fluC2, Fluoride-specific ion channel FluC 2 (P9WP60; physiological direction left-to-right; by sequence model); fluC1, Fluoride-specific ion channel FluC 1 (P9WP62; physiological direction left-to-right; by sequence model)
- Mycolicibacterium paratuberculosis (strain ATCC BAA-968 / K-10) (Mycobacterium paratuberculosis): fluC1, Fluoride-specific ion channel FluC 1 (P61392; physiological direction left-to-right; by sequence model); fluC2, Fluoride-specific ion channel FluC 2 (P61393; physiological direction left-to-right; by sequence model)
- Natronomonas pharaonis (strain ATCC 35678 / DSM 2160 / CIP 103997 / JCM 8858 / NBRC 14720 / NCIMB 2260 / Gabara) (Halobacterium pharaonis): fluC2, Fluoride-specific ion channel FluC 2 (Q3IUS6; physiological direction left-to-right; by sequence model); fluC1, Fluoride-specific ion channel FluC 1 (Q3IUS7; physiological direction left-to-right; by sequence model)
- Nautilia profundicola (strain ATCC BAA-1463 / DSM 18972 / AmH): fluC, Fluoride-specific ion channel FluC (B9L8U9; physiological direction left-to-right; by sequence model)
- Neisseria gonorrhoeae (strain ATCC 700825 / FA 1090): fluC, Fluoride-specific ion channel FluC (Q5F8D0; physiological direction left-to-right; by sequence model)
- Neisseria gonorrhoeae (strain NCCP11945): fluC, Fluoride-specific ion channel FluC (B4RLE2; physiological direction left-to-right; by sequence model)
- Neisseria meningitidis serogroup A / serotype 4A (strain DSM 15465 / Z2491): fluC, Fluoride-specific ion channel FluC (Q9JUL1; physiological direction left-to-right; by sequence model)
- Neisseria meningitidis serogroup B (strain ATCC BAA-335 / MC58): fluC, Fluoride-specific ion channel FluC (Q9JZG6; physiological direction left-to-right; by sequence model)
- Neisseria meningitidis serogroup C (strain 053442): fluC, Fluoride-specific ion channel FluC (A9LYY6; physiological direction left-to-right; by sequence model)
- Neisseria meningitidis serogroup C / serotype 2a (strain ATCC 700532 / DSM 15464 / FAM18): fluC, Fluoride-specific ion channel FluC (A1KTV1; physiological direction left-to-right; by sequence model)
- Neurospora crassa (strain ATCC 24698 / 74-OR23-1A / CBS 708.71 / DSM 1257 / FGSC 987): fex-1, Fluoride export protein 1 (Q7SB51; physiological direction left-to-right; curator inference; PMID:24173035)
- Nitratidesulfovibrio vulgaris (strain ATCC 29579 / DSM 644 / CCUG 34227 / NCIMB 8303 / VKM B-1760 / Hildenborough) (Desulfovibrio vulgaris): fluC, Fluoride-specific ion channel FluC (Q72BN6; physiological direction left-to-right; by sequence model)
- Nitratidesulfovibrio vulgaris (strain DP4) (Desulfovibrio vulgaris): fluC, Fluoride-specific ion channel FluC (A1VDN6; physiological direction left-to-right; by sequence model)
- Nitratidesulfovibrio vulgaris (strain DSM 19637 / Miyazaki F) (Desulfovibrio vulgaris): fluC, Fluoride-specific ion channel FluC (B8DJU6; physiological direction left-to-right; by sequence model)
- Nitratiruptor sp. (strain SB155-2): fluC, Fluoride-specific ion channel FluC (A6Q4S3; physiological direction left-to-right; by sequence model)
- Nitrobacter hamburgensis (strain DSM 10229 / NCIMB 13809 / X14): fluC2, Fluoride-specific ion channel FluC 2 (Q1QHY7; physiological direction left-to-right; by sequence model); fluC1, Fluoride-specific ion channel FluC 1 (Q1QRN0; physiological direction left-to-right; by sequence model)
- Nitrobacter winogradskyi (strain ATCC 25391 / DSM 10237 / CIP 104748 / NCIMB 11846 / Nb-255): fluC, Fluoride-specific ion channel FluC (Q3SWD2; physiological direction left-to-right; by sequence model)
- Nitrosococcus oceani (strain ATCC 19707 / BCRC 17464 / JCM 30415 / NCIMB 11848 / C-107): fluC, Fluoride-specific ion channel FluC (Q3J8V3; physiological direction left-to-right; by sequence model)
- Nitrosomonas europaea (strain ATCC 19718 / CIP 103999 / KCTC 2705 / NBRC 14298): fluC, Fluoride-specific ion channel FluC (Q82U09; physiological direction left-to-right; by sequence model)
- Nitrosopumilus maritimus (strain SCM1): fluC, Fluoride-specific ion channel FluC (A9A506; physiological direction left-to-right; by sequence model)
- Nitrosospira multiformis (strain ATCC 25196 / NCIMB 11849 / C 71): fluC, Fluoride-specific ion channel FluC (Q2Y8Q6; physiological direction left-to-right; by sequence model)
- Nocardia farcinica (strain IFM 10152): fluC2, Fluoride-specific ion channel FluC 2 (Q5YR85; physiological direction left-to-right; by sequence model); fluC1, Fluoride-specific ion channel FluC 1 (Q5YR86; physiological direction left-to-right; by sequence model)
- Nostoc sp. (strain PCC 7120 / SAG 25.82 / UTEX 2576): fluC, Fluoride-specific ion channel FluC (Q8YRV2; physiological direction left-to-right; by sequence model)
- Novosphingobium aromaticivorans (strain ATCC 700278 / DSM 12444 / CCUG 56034 / CIP 105152 / NBRC 16084 / F199): fluC, Fluoride-specific ion channel FluC (Q2G4F1; physiological direction left-to-right; by sequence model)
- Oceanobacillus iheyensis (strain DSM 14371 / CIP 107618 / JCM 11309 / KCTC 3954 / HTE831): fluC, Fluoride-specific ion channel FluC (Q8EMX2; physiological direction left-to-right; by sequence model)
- Oleidesulfovibrio alaskensis (strain ATCC BAA-1058 / DSM 17464 / G20) (Desulfovibrio alaskensis): fluC, Fluoride-specific ion channel FluC (Q30ZJ7; physiological direction left-to-right; by sequence model)
- Opitutus terrae (strain DSM 11246 / JCM 15787 / PB90-1): fluC, Fluoride-specific ion channel FluC (B1ZQR7; physiological direction left-to-right; by sequence model)
- Oryctolagus cuniculus (Rabbit): CLIC1, Chloride intracellular channel protein 1 (Q95MF9; by similarity)
- Parabacteroides distasonis (strain ATCC 8503 / DSM 20701 / CIP 104284 / JCM 5825 / NCTC 11152): fluC, Fluoride-specific ion channel FluC (A6LA91; physiological direction left-to-right; by sequence model)
- Paraburkholderia phymatum (strain DSM 17167 / CIP 108236 / LMG 21445 / STM815) (Burkholderia phymatum): fluC, Fluoride-specific ion channel FluC (B2JCE3; physiological direction left-to-right; by sequence model)
- Paraburkholderia phytofirmans (strain DSM 17436 / LMG 22146 / PsJN) (Burkholderia phytofirmans): fluC, Fluoride-specific ion channel FluC (B2T349; physiological direction left-to-right; by sequence model)
- Paraburkholderia xenovorans (strain LB400): fluC, Fluoride-specific ion channel FluC (Q140Y6; physiological direction left-to-right; by sequence model)
- Paracidovorax citrulli (strain AAC00-1) (Acidovorax citrulli): fluC, Fluoride-specific ion channel FluC (A1TSC2; physiological direction left-to-right; by sequence model)
- Paracoccus denitrificans (strain Pd 1222): fluC, Fluoride-specific ion channel FluC (A1B057; physiological direction left-to-right; by sequence model)
- Paramagnetospirillum magneticum (strain ATCC 700264 / AMB-1) (Magnetospirillum magneticum): fluC, Fluoride-specific ion channel FluC (Q2W1R5; physiological direction left-to-right; by sequence model)
- Parasynechococcus marenigrum (strain WH8102): fluC2, Fluoride-specific ion channel FluC 2 (Q7UA04; physiological direction left-to-right; by sequence model); fluC1, Fluoride-specific ion channel FluC 1 (Q7UA05; physiological direction left-to-right; by sequence model)
- Pasteurella multocida (strain Pm70): fluC, Fluoride-specific ion channel FluC (Q9CKI7; physiological direction left-to-right; by sequence model)
- Pectobacterium atrosepticum (strain SCRI 1043 / ATCC BAA-672) (Erwinia carotovora subsp. atroseptica): fluC, Fluoride-specific ion channel FluC (Q6D7N0; physiological direction left-to-right; by sequence model)
- Pectobacterium carotovorum subsp. carotovorum (strain PC1): fluC, Fluoride-specific ion channel FluC (C6DBV4; physiological direction left-to-right; by sequence model)
- Pelobacter propionicus (strain DSM 2379 / NBRC 103807 / OttBd1): fluC, Fluoride-specific ion channel FluC (A1AM94; physiological direction left-to-right; by sequence model)
- Phenylobacterium zucineum (strain HLK1): fluC, Fluoride-specific ion channel FluC (B4R910; physiological direction left-to-right; by sequence model)
- Phocaeicola vulgatus (strain ATCC 8482 / DSM 1447 / JCM 5826 / CCUG 4940 / NBRC 14291 / NCTC 11154) (Bacteroides vulgatus): fluC, Fluoride-specific ion channel FluC (A6L6X8; physiological direction left-to-right; by sequence model)
- Photobacterium profundum (strain SS9): fluC, Fluoride-specific ion channel FluC (Q6LVY3; physiological direction left-to-right; by sequence model)
- Photorhabdus laumondii subsp. laumondii (strain DSM 15139 / CIP 105565 / TT01) (Photorhabdus luminescens subsp. laumondii): fluC, Fluoride-specific ion channel FluC (Q7N768; physiological direction left-to-right; by sequence model)
- Polynucleobacter asymbioticus (strain DSM 18221 / CIP 109841 / QLW-P1DMWA-1) (Polynucleobacter necessarius subsp. asymbioticus): fluC, Fluoride-specific ion channel FluC (A4SW33; physiological direction left-to-right; by sequence model)
- Pongo abelii (Sumatran orangutan) (Pongo pygmaeus abelii): CLIC4, Chloride intracellular channel protein 4 (Q5R957; by similarity)
- Prochlorococcus marinus (strain MIT 9301): fluC, Fluoride-specific ion channel FluC (A3PFC1; physiological direction left-to-right; by similarity)
- Prochlorococcus marinus (strain MIT 9312): fluC2, Fluoride-specific ion channel FluC 2 (Q318A9; physiological direction left-to-right; by sequence model); fluC1, Fluoride-specific ion channel FluC 1 (Q318B0; physiological direction left-to-right; by similarity)
- Prochlorococcus marinus (strain MIT 9313): fluC2, Fluoride-specific ion channel FluC 2 (Q7V937; physiological direction left-to-right; by sequence model); fluC1, Fluoride-specific ion channel FluC 1 (Q7V938; physiological direction left-to-right; by sequence model)
- Prochlorococcus marinus (strain MIT 9515): fluC, Fluoride-specific ion channel FluC (A2BZ16; physiological direction left-to-right; by similarity)
- Prochlorococcus marinus (strain NATL2A): fluC2, Fluoride-specific ion channel FluC 2 (Q46IH7; physiological direction left-to-right; by sequence model); fluC1, Fluoride-specific ion channel FluC 1 (Q46IH8; physiological direction left-to-right; by sequence model)
- Prochlorococcus marinus (strain SARG / CCMP1375 / SS120): fluC2, Fluoride-specific ion channel FluC 2 (Q7V9N5; physiological direction left-to-right; by sequence model); fluC1, Fluoride-specific ion channel FluC 1 (Q7V9N6; physiological direction left-to-right; by sequence model)
- Prochlorococcus marinus subsp. pastoris (strain CCMP1986 / NIES-2087 / MED4): fluC2, Fluoride-specific ion channel FluC 2 (Q7UZM6; physiological direction left-to-right; by sequence model); fluC1, Fluoride-specific ion channel FluC 1 (Q7UZM7; physiological direction left-to-right; by similarity)
- Prosthecochloris aestuarii (strain DSM 271 / SK 413): fluC, Fluoride-specific ion channel FluC (B4S3Q4; physiological direction left-to-right; by sequence model)
